EC 2.7.4.11: (deoxy)adenylate kinase (BRENDA)
Synonyms: kinase, deoxyadenylate (phosphorylating)
BRENDA pathways: purine metabolism
KEGG pathways: Biosynthesis of secondary metabolites; Purine metabolism
MetaCyc pathways: adenosine ribonucleotides de novo biosynthesis; purine deoxyribonucleosides salvage

Protein in Mus musculus: studied in [Griffith 1965]
Natural substrates and products in Mus musculus: ATP + dAMP -> ADP + dADP [Griffith 1965]
Substrates and products in Mus musculus: ATP + AMP -> ADP + ADP [Griffith 1965]; ATP + dAMP -> ADP + dADP (no substrates are GMP or dGMP) [Griffith 1965]
Metals and ions in Mus musculus: Co2+ (requirement, half as effective as Mg2+ or Mn2+) [Griffith 1965]; Fe2+ (requirement, half as effective as Mg2+ or Mn2+) [Griffith 1965]; Fe3+ (activation, only about 15% as effective as Mg2+ or Mn2+) [Griffith 1965]; Mg2+ (requirement, as good as Mn2+) [Griffith 1965]; Mn2+ (requirement, as good as Mg2+) [Griffith 1965]; no activation by Ca2+, Zn2+ or KCl [Griffith 1965]
Inhibitors (-) in Mus musculus: ATP (substrate inhibition) [Griffith 1965]; EDTA [Griffith 1965]; no inhibition by p-hydroxymercuribenzoate [Griffith 1965]
KM in Mus musculus: 0.1 mM for ATP [Griffith 1965]; 1 mM for AMP (cosubstrate ATP) [Griffith 1965]; 1 mM for dAMP (cosubstrate ATP) [Griffith 1965]
Specific activity in Mus musculus: 0.6 µmol/min/mg [Griffith 1965]
Source tissue in Mus musculus: fibroblast [Griffith 1965]
pH optimum in Mus musculus: 7-9 (broad, Tris-HCl preferred to 3,3-dimethylglutarate buffer) [Griffith 1965]
Temperature optimum in Mus musculus: 37 °C (assay at) [Griffith 1965]
Thermal stability in Mus musculus: 80 °C (94%, 97%, 98% or 100% loss of activity within 2, 5, 20 or 30 min, respectively) [Griffith 1965]
Purification in Mus musculus: partial [Griffith 1965]

Protein in Escherichia coli / Escherichia coli 201: infected with bacteriophage T4amBL292, a maturation defective phage mutant, host-coded activity which is a component of T4 dNTP-synthesizing enzyme complex [Allen 1983]
Natural substrates and products in Escherichia coli / Escherichia coli 201: ATP + dAMP -> ADP + dADP [Allen 1983]

References:
[Allen 1983] Allen, J.R.; Lasser, G.W.; Goldman, D.A.; Booth, J.W.; Mathews, C.K. T4 phage deoxyribonucleotide-synthesizing enzyme complex. Further studies on enzyme composition and regulation (1983), J. Biol. Chem., 258, 5746-5753.
[Griffith 1965] Griffith, T.J.; Helleiner, C.W. The partial purification of deoxynucleoside monophosphate kinases from L cells (1965), Biochim. Biophys. Acta, 108, 114-124.